Curated chemical-gene interactions, Comparative Toxicogenomics Database
Organism: Homo sapiens

Interactions in context:
- the compound inhibits the reaction [SLC22A2 protein results in increased uptake of 4-(4-dimethylaminostyryl)-1-methylpyridinium] (PMID 21599003)

Compound: tetrahydrozoline (MeSH C005810)
